Organism: Hyoscyamus niger (Black henbane)

Member: Hyoscyamine 6-beta-hydroxylase, gene H6H, UniProt P24397, EC 1.14.11.11, 1.14.20.13
  L-hyoscyamine + 2-oxoglutarate + O2 => (6S)-6-hydroxyhyoscyamine + succinate + CO2 [RHEA:12629]
  (6S)-6-hydroxyhyoscyamine + 2-oxoglutarate + O2 => scopolamine + succinate + CO2 + H2O + H(+) [RHEA:12797]
  Cofactors: Fe(2+), L-ascorbate
  Evidence for the pathway: by similarity

Pathway: scopolamine biosynthesis (alkaloid biosynthesis) in Hyoscyamus niger (Black henbane).
